MNXR146595: L-Tryptophan oxidase

Reaction: indole-3-pyruvate + NH4(+) + H2O2 = O2 + L-tryptophan + H2O
Mass and charge balanced.
EC numbers: 1.4.3.2 (L-amino-acid oxidase)

The same reaction in each source database:
- BiGG TRPOX (L-Tryptophan oxidase): Hydrogen peroxide + Ammonium + Indolepyruvate C11H8NO3 = H2O H2O + O2 O2 + L-Tryptophan
- KEGG R00677 (L-tryptophan:oxygen oxidoreductase (deaminating)): L-Tryptophan + H2O + Oxygen <=> Indolepyruvate + Ammonia + Hydrogen peroxide
- Rhea 61244: L-tryptophan + O2 + H2O = indole-3-pyruvate + H2O2 + NH4(+)
- SABIO-RK 1057: H2O + L-Tryptophan + O2 = NH3 + H2O2 + Indolepyruvate
- ModelSEED rxn00477 (L-Tryptophan:oxygen oxidoreductase (deaminating); R00677): H2O + O2 + L-Tryptophan = NH3 + H2O2 + Indolepyruvate
